Chi3l7: innate immunity interactions
Curated in InnateDB. Organism: Mus musculus.

- Stat4 interacts with Chi3l7 (transcriptional regulation; Chi3l7 dna). chromatin immunoprecipitation array, CD4-positive helper T cell, PMID 19710469